Text mining of the figure suggests these Homo sapiens genes: THRB, RPIA, GPI, PGD, RPE, ARC

Caption: A comprehensive strain‐identification pathway for the seven UCYN‐A strains, established by the codon aversion motifs of the 40 genes. The light blue rounded rectangle highlighted the genes with distinctive CAMs in each identification step, with the specific CAMs documented in Table S8. A, B, C, and D denoted different pathways to identify specific strains
Paper: Comparative Genomics Insights Into the Evolutionary Disparities Between Nitroplast‐Evolved Ecotype UCYN‐A2 and Its Closest Relative UCYN‐A1
. Shiyun Han, et al. Ecol Evol. 2025 Jul;15(7). PMC12234771, F4
Pathway figure: Comprehensive strain‐identification pathway for the seven UCYN‐A strains, established by the codon aversion motifs of the 40 genes
